MNXR174830: ATP phosphohydrolase (disaccharide-importing)

Reaction: D-xylotetraose (MNXM1108537) [side 1] + H(+) (MNXM1) [side 1] + ADP (MNXM40333) [side 1] + phosphate (MNXM9) [side 1] = D-xylotetraose (MNXM1108537) [side 2] + ATP (MNXM3) [side 1] + H2O (WATER) [side 1]
Mass and charge balanced. Transport between compartments.
EC numbers: 3.6.3.18 (Transferred entry: 7.5.2.2)

The same reaction in each source database:
- ModelSEED rxn18511 (ATP phosphohydrolase (disaccharide-importing); 3.6.3.18-RXN.ce.metaexp.CPD-13216_CPD-13216; oligosaccharide-transporting ATPase): H2O [inside] + ATP [inside] + xylotetraose [outside] = ADP [inside] + Phosphate [inside] + H+ [inside] + xylotetraose [inside]
